propylparaben
Homo sapiens, Comparative Toxicogenomics Database, MeSH C006068

Propylparaben results in increased expression of mRNA:
- APAF1, ATR, BAD, BAK1, BAX, BBC3, BCL2, BCL2L1, BCL2L11, BCL2L2, BID, BIK, BIRC5, BIRC6, BOK, CASP1, CASP2, CASP3, CASP4, CASP6, CASP7, CASP8, CASP8AP2, CASP9, CCNA1, CCNA2, CCND1, CCNE1, CDC25A, CDK2, CDK4, DIABLO, E2F1, FADD, MCL1, RIPK1, RIPK2, TNF, TNFRSF10A, TNFRSF10B, TNFRSF1A, TNFRSF25, TNFSF10, TP53, TRADD (PMID 24481588)
- AKT1, ALYREF, AVEN, CCN1, CLPTM1L, CSF3, CTBP1-AS, CXCL1, CXCL8, DDX54, DUS1L, EGR1, FBXO45, GNAS, GSK3A, HNRNPA0, IRAK1, KCTD2, LIF, MARK4, MPRIP, NACC1, NBL1, NCS1, NIBAN2, OSBP, PITPNA, PMEPA1, RPS6KA4, SAA1, SAA2, SBNO2, SEPTIN9, SF3A2, TELO2, TIGD5, TMEM132A, TOR4A, ZNF598, ZNF787 (PMID 38568856)
- ESR1, ESR2, PGR (PMID 25128701)
- CYP19A1, STAR (PMID 34365652)
- AREG (PMID 31939680)
- GPER1 (PMID 26253279)
- MYC (PMID 26502914)
- TFF1 (PMID 16797915)

Propylparaben results in decreased expression of mRNA:
- ABCA6, ALDH3A1, CYP4B1, DLG3, ETNK2, KRT17, SCNN1B, SYNE2, SYT8, TSC22D3, TXNIP, ZFAS1 (PMID 38568856)
- CCNB1, CDK6, CDKN1A (PMID 24481588)
- LEP (PMID 22956630)

Propylparaben results in increased expression of protein:
- BCL2L1, CASP8, CASP9, TP53 (PMID 24481588)
- CYP19A1, STAR (PMID 34365652)
- ESR1, ESR2 (PMID 25128701)
- GPER1 (PMID 26253279)
- TP53BP1 (PMID 31939680)

Propylparaben affects the expression of mRNA:
- ATM, E2F3 (PMID 24481588)
- CYP19A1 (PMID 23744433)

Propylparaben results in decreased activity of protein:
- CYP1A1 (PMID 34181028)
- FAAH (PMID 27659731)
- HSD17B6 (PMID 39532263)

Propylparaben binds to protein:
- ESR1, ESR2 (PMID 11193391)
- SHBG (PMID 25349334)

Propylparaben results in increased activity of protein:
- ESR1 (PMID 22562034)
- NR1I3 (PMID 28927721)
- NR3C1 (PMID 25448277)

Propylparaben affects the phosphorylation of protein:
- MAPK1, MAPK3 (PMID 26253279)

Propylparaben results in decreased expression of protein:
- CDKN1A (PMID 24481588)

Propylparaben affects the expression of protein:
- CYP19A1 (PMID 23744433)

Propylparaben results in increased expression of protein modified form:
- H2AX (PMID 31939680)

Propylparaben results in decreased secretion of protein:
- SHBG (PMID 30940137)

Propylparaben results in increased methylation of gene:
- SLC17A9 (PMID 34523531)

Interactions in context:
- propylparaben inhibits the reaction [[6-fluorotestosterone co-treated with Norgestrel] binds to and results in increased activity of AR protein] (PMID 33049310)
- [propylparaben results in decreased activity of HSD17B6 protein] which results in decreased activity of AR protein (PMID 39532263)
- Fulvestrant inhibits the reaction [propylparaben results in increased activity of ESR1 protein] (PMID 22562034)
- propylparaben binds to and results in increased activity of ESR1 protein (PMID 23567241, 33049310)
- propylparaben binds to and results in increased activity of ESR2 protein (PMID 23567241, 33049310)
- propylparaben inhibits the reaction [afimoxifene inhibits the reaction [ESRRG protein binds to NCOA2 protein]] (PMID 23583298)
- FLG gene mutant form affects the abundance of and affects the susceptibility to propylparaben (PMID 28525834)
- [Parabens results in increased abundance of propylparaben] which results in decreased secretion of FSHB protein (PMID 32122340)
- Fulvestrant inhibits the reaction [propylparaben results in increased expression of H2AX protein modified form] (PMID 31939680)
- NRG1 protein promotes the reaction [propylparaben results in increased expression of MYC mRNA] (PMID 26502914)
- propylparaben promotes the reaction [NRG1 protein results in increased expression of MYC mRNA] (PMID 26502914)
- propylparaben binds to and results in increased activity of NR1I2 protein (PMID 33049310)
- [butylparaben co-treated with propylparaben] results in increased activity of NR3C1 protein (PMID 25448277)
- [Diethylhexyl Phthalate co-treated with butylparaben co-treated with propylparaben] results in increased activity of NR3C1 protein (PMID 25448277)
- [Diethylhexyl Phthalate co-treated with butylparaben co-treated with tetramethrin co-treated with propylparaben] results in increased activity of NR3C1 protein (PMID 25448277)
- [Diethylhexyl Phthalate co-treated with propylparaben] results in increased activity of NR3C1 protein (PMID 25448277)
- [tetramethrin co-treated with propylparaben] results in increased activity of NR3C1 protein (PMID 25448277)
- propylparaben binds to and results in increased activity of PPARG protein (PMID 24155963, 33049310)
- Fulvestrant inhibits the reaction [propylparaben results in increased expression of TFF1 mRNA] (PMID 22562034)
- propylparaben binds to and results in increased activity of THRA protein (PMID 33049310)
- propylparaben binds to and results in increased activity of THRB protein (PMID 33049310)

Effects on cell and tissue processes:
- propylparaben results in increased activation of protein kinase B activity, in MCF-7 Cells (PMID 26253279)
- [Parabens results in increased abundance of propylparaben] which results in increased antral ovarian follicle growth, in Ovarian Follicle (PMID 32122340)
- propylparaben results in increased cAMP biosynthetic process, in Mammary Glands, Human, Epithelial Cells, Cell Line (PMID 26253279)
- [propylparaben co-treated with butylbenzyl phthalate co-treated with 4-nonylphenol co-treated with bisphenol A] results in increased cell population proliferation, in Breast, Cell Line, Tumor (PMID 28855101)
- propylparaben results in decreased cell population proliferation, in Breast, Cell Line, Tumor (PMID 28855101)
- propylparaben results in increased cell population proliferation, in MCF-7 Cells (PMID 23744433, 24481588)
- propylparaben results in increased cell population proliferation, in Breast, Epithelial Cells, Cell Line (PMID 24481588)
- propylparaben affects cellular metabolic process, in Neuroepithelial Cells, Stem Cells (PMID 37690743)
- propylparaben results in increased cellular response to DNA damage stimulus, in Mammary Glands, Human, Cell Line, Tumor (PMID 31939680)
- propylparaben affects DNA methylation on cytosine within a CG sequence, in Placenta (PMID 34523531)
- [[Parabens results in increased abundance of propylparaben] which results in decreased estradiol secretion] which results in decreased abundance of Estradiol, in Serum (PMID 32122340)
- [[Parabens results in increased abundance of propylparaben] which results in decreased follicle-stimulating hormone secretion] which results in decreased secretion of FSHB protein, in Serum (PMID 32122340)
- propylparaben results in increased positive regulation of cell population proliferation, in Mammary Glands, Human, Cell Line, Tumor (PMID 31939680)
- propylparaben results in decreased positive regulation of ERK1 and ERK2 cascade, in Mammary Glands, Human, Epithelial Cells, Cell Line (PMID 26253279)
- propylparaben results in increased positive regulation of ERK1 and ERK2 cascade, in MCF-7 Cells (PMID 26253279)
- propylparaben results in increased positive regulation of estrogen biosynthetic process, in Ovary (PMID 34365652)
- propylparaben results in increased positive regulation of estrogen secretion, in Ovary (PMID 34365652)
- propylparaben affects positive regulation of intracellular estrogen receptor signaling pathway, in CHO Cells (PMID 23567241)
- propylparaben promotes the reaction [Estradiol results in increased positive regulation of intracellular estrogen receptor signaling pathway], in Mammary Glands, Human, Cell Line (PMID 25449125)
- propylparaben results in increased positive regulation of intracellular estrogen receptor signaling pathway, in Mammary Glands, Human, Cell Line (PMID 25449125)
- propylparaben results in increased positive regulation of intracellular estrogen receptor signaling pathway, in Mammary Glands, Human, Cell Line, Tumor (PMID 31939680)
